Text mining of the figure suggests these Homo sapiens genes: MFRP, BCL3, IRAK3, ZNF609, PACS2, SLC29A2, PURB, NF2, ZNRF3, SHOX, ARIH2, FBXW8, EFHD2, RAB3B, CFL2, EPM2AIP1, TRIB3, SH3BP2, GSTM3, ZNF451, BTN3A2, TGFBR2, ZNF581, CDK18, MLXIP, CCDC125, LHPP, PYCR1, ANKRD40, SNX22, DCAF7, ADD2, ABHD15, MLEC, DDX52, SMYD4, PTK2B, TPM3, PTCD3, FOXK1, ST3GAL2, MALL, LLGL1, STEAP2, AGTRAP, DDA1, WASF2, KLF13, ATP6V0A2, KIF1C, MYH9, RPL28, TUB, CDK19, FAM131B, SLC1A2, IGF1R, PDPK1, ARPP19, BLOC1S3, KHSRP, TRIM7, NPR1, YWHAZ, BAZ2A, MDM4, ZNF783, TMEM239, OLFML2A, PHYHIP, HAVCR2, SIRAL2, PEX26, NPTXR, TFDP2, PDE7B, PRKCA, EPB41, PDE4C, ZNF623, IQSEC2, ZC3H4, RAB36, SMC1A, STX16, SNX27, RNF157, ATXN1, RBL1, PTAFR, PKNOX1, ZC3H12B, PLXNA1, TRAPPC2, PRKAR1A, SLC12A7, MYO3A, AFF1, KCNQ1OT1, SFMBT2, ZBTB43, SNHG14, TMEM184B, LAMP5, RNF11, HSPA12B, SENP3-EIF4A1, PPIB, ETS1, USP27X, MKI67, SYNM
Text mining of the figure suggests these Mus musculus genes: Mfrp, Bcl3, Irak3, Pacs2, Slc29a2, Purb, Nf2, Znrf3, Arih2, Fbxw8, Efhd2, Rab3b, Cfl2, Epm2aip1, Trib3, Sh3bp2, Gstm3, Tgfbr2, Cdk18, Mlxip, Ccdc125, Lhpp, Pycr1, Ankrd40, Snx22, Dcaf7, Add2, Abhd15, Mlec, Ddx52, Smyd4, Ptk2b, Tpm3, Ptcd3, Foxk1, St3gal2, Mall, Llgl1, Steap2, Agtrap, Dda1, Wasf2, Klf13, Atp6v0a2, Kif1c, Myh9, Rpl28, Tub, Cdk19, Fam131b, Slc1a2, Igf1r, Pdpk1, Arpp19, Bloc1s3, Khsrp, Trim7, Npr1, Ywhaz, Baz2a, Mdm4, Tmem239, Olfml2a, Phyhip, Havcr2, Siral2, Pex26, Nptxr, Tfdp2, Pde7b, Prkca, Epb41, Pde4c, Iqsec2, Zc3h4, Rab36, Smc1a, Stx16, Snx27, Rnf157, Atxn1, Rbl1, Ptafr, Pknox1, Zc3h12b, Plxna1, Trappc2, Prkar1a, Slc12a7, Myo3a, Aff1, Kcnq1ot1, Sfmbt2, Zbtb43, Snhg14, Tmem184b, Lamp5, Rnf11, Hspa12b, Ppib, Ets1, Usp27x, Mki67, Synm

Caption: The ceRNA network in this study. The orange dot represents mRNA; the blue diamond represents lncRNA; and the yellow triangle represents the downregulated miRNA. The dot size represents the correlation degree of node in PPI network; the larger the dots, the greater the genetic correlation degree
Paper: MicroRNA-1202 plays a vital role in osteoarthritis via KCNQ1OT1 has-miR-1202-ETS1 regulatory pathway. Changzeng Liu, et al. J Orthop Surg Res. 2020;15:130. PMC7137223, F4
Pathway figure: CeRNA network in this study
